Pathway figure: Multi-omics reveals age-related differences in the diaphragm response to mechanical ventilation: a pilot study
Paper: Multi-omics reveals age-related differences in the diaphragm response to mechanical ventilation: a pilot study. Qiong Lyu, et al. Skelet Muscle. 2021;11:11. PMC8089133, F4
Possible Homo sapiens genes, matched automatically to the figure's text: MEST, CD47, POR, MALL, TBK1, FADD, TRAF2, TAB2, TAB3, MT-CO2, TNF, MDP1

Caption: “IL-17 signaling pathway” and involved DEGs and DEPs of the diaphragm in response to CMV in old rats. Casp, Cxcl1, Cxcl2, and Ccl2 were identified both as the CMV-induced DEGs and CMV-induced DEPs. Fold change information of each DEG is indicated in color from low (green) to high (red). Fold change information of each DEP is indicated in color from low (blue) to high (yellow)
